Transport, Inner Membrane in Escherichia coli IAI1 (part 3 of 3)
Subsystem of iECIAI1_1343, a genome-scale metabolic model of Escherichia coli IAI1. It holds 341 reactions and 246 genes.
The model file names no subsystems; reactions are grouped by the subsystem or pathway that their identifiers have in BiGG, VMH, KEGG or MetaCyc, so a group may be only a fragment of its pathway.

- Quinate [periplasm] <-> Quinate [cytosol]. Quinate transport (periplasm), no gene assigned. Rhea 35197, 35195; MetaNetX MNXR103397.
- Phosphoenolpyruvate [cytosol] + D-Sorbitol [periplasm] -> Pyruvate [cytosol] + D-Sorbitol 6-phosphate [cytosol]. D-sorbitol transport via PEP:Pyr PTS (periplasm), encoded by ptsH [ECIAI1_2473] and ptsI [ECIAI1_2474] and srlA [ECIAI1_2794] and srlB [ECIAI1_2796] and srlE [ECIAI1_2795]. MetaNetX MNXR104290.
- ATP C10H12N5O13P3 [cytosol] + H2O [cytosol] + D-Ribose [periplasm] -> ADP C10H12N5O10P2 [cytosol] + H+ [cytosol] + Phosphate [cytosol] + D-Ribose [cytosol]. D-ribose transport via ABC system (periplasm) (EC 3.6.3.17), encoded by (yjfF [ECIAI1_4463] and ytfQ [ECIAI1_4460] and ytfR [ECIAI1_4461] and ytfT [ECIAI1_4462]) or (rbsA [ECIAI1_3933] and rbsB [ECIAI1_3935] and rbsC [ECIAI1_3934] and rbsD [ECIAI1_3932]). Rhea 29904, 29905; MetaNetX MNXR104034.
- ATP C10H12N5O13P3 [cytosol] + H2O [cytosol] + Phosphatidylglycerol (didodecanoyl, n-C12:0) [cytosol] -> ADP C10H12N5O10P2 [cytosol] + H+ [cytosol] + Phosphatidylglycerol (didodecanoyl, n-C12:0) [periplasm] + Phosphate [cytosol]. Phosphatidylglycerol transport via ABC system (n-C12:0, periplasm), encoded by msbA [ECIAI1_0955]. MetaNetX MNXR102516.
- H+ [periplasm] + L-Rhamnose [periplasm] -> H+ [cytosol] + L-Rhamnose [cytosol]. L-rhamnose transport via proton symport (periplasm), encoded by rhaT [ECIAI1_4113]. Rhea 29949, 29950; MetaNetX MNXR104041.
- ATP C10H12N5O13P3 [cytosol] + H2O [cytosol] + Phosphatidylglycerol (ditetradecanoyl, n-C14:0) [cytosol] -> ADP C10H12N5O10P2 [cytosol] + H+ [cytosol] + Phosphatidylglycerol (ditetradecanoyl, n-C14:0) [periplasm] + Phosphate [cytosol]. Phosphatidylglycerol transport via ABC system (n-C14:0, periplasm), encoded by msbA [ECIAI1_0955]. MetaNetX MNXR102517.
- H+ [periplasm] + L-Serine [periplasm] <-> H+ [cytosol] + L-Serine [cytosol]. L-serine reversible transport via proton symport (periplasm), encoded by sdaC [ECIAI1_2906] or tdcC [ECIAI1_3265]. Rhea 28888, 28887; MetaNetX MNXR104352.
- Sodium [periplasm] + L-Serine [periplasm] -> Sodium [cytosol] + L-Serine [cytosol]. L-serine via sodium symport (periplasm), encoded by sstT [ECIAI1_3235]. Rhea 29576, 29577; MetaNetX MNXR104346.
- ATP C10H12N5O13P3 [cytosol] + H2O [cytosol] + Phosphatidylglycerol (ditetradec-7-enoyl, n-C14:1) [cytosol] -> ADP C10H12N5O10P2 [cytosol] + H+ [cytosol] + Phosphatidylglycerol (ditetradec-7-enoyl, n-C14:1) [periplasm] + Phosphate [cytosol]. Phosphatidylglycerol transport via ABC system (n-C14:1, periplasm), encoded by msbA [ECIAI1_0955]. MetaNetX MNXR102518.
- H+ [periplasm] + Shikimate [periplasm] -> H+ [cytosol] + Shikimate [cytosol]. Shikimate transport in via proton symport (periplasm), encoded by shiA [ECIAI1_2063]. Rhea 28973, 28972; MetaNetX MNXR104393.
- ATP C10H12N5O13P3 [cytosol] + H2O [cytosol] + Phosphatidylglycerol (dihexadecanoyl, n-C16:0) [cytosol] -> ADP C10H12N5O10P2 [cytosol] + H+ [cytosol] + Phosphatidylglycerol (dihexadecanoyl, n-C16:0) [periplasm] + Phosphate [cytosol]. Phosphatidylglycerol transport via ABC system (n-C16:0, periplasm), encoded by msbA [ECIAI1_0955]. MetaNetX MNXR102519.
- H+ [periplasm] + Thymine C5H6N2O2 [cytosol] -> H+ [cytosol] + Thymine C5H6N2O2 [periplasm]. Thymine transport out via proton antiport (periplasm), no gene assigned. MetaNetX MNXR104854.
- ATP C10H12N5O13P3 [cytosol] + H2O [cytosol] + Phosphatidylglycerol (dihexadec-9-enoyl, n-C16:1) [cytosol] -> ADP C10H12N5O10P2 [cytosol] + H+ [cytosol] + Phosphatidylglycerol (dihexadec-9-enoyl, n-C16:1) [periplasm] + Phosphate [cytosol]. Phosphatidylglycerol transport via ABC system (n-C16:1, periplasm), encoded by msbA [ECIAI1_0955]. MetaNetX MNXR102520.
- ATP C10H12N5O13P3 [cytosol] + H2O [cytosol] + Phosphatidylglycerol (dioctadecanoyl, n-C18:0) [cytosol] -> ADP C10H12N5O10P2 [cytosol] + H+ [cytosol] + Phosphatidylglycerol (dioctadecanoyl, n-C18:0) [periplasm] + Phosphate [cytosol]. Phosphatidylglycerol transport via ABC system (n-C18:0, periplasm), encoded by msbA [ECIAI1_0955]. MetaNetX MNXR102521.
- Phosphoenolpyruvate [cytosol] + Sucrose C12H22O11 [periplasm] -> Pyruvate [cytosol] + Sucrose 6-phosphate [cytosol]. Sucrose transport via PEP:Pyr  (periplasm), encoded by crr [ECIAI1_2475] and murP [ECIAI1_2486] and ptsH [ECIAI1_2473] and ptsI [ECIAI1_2474]. MetaNetX MNXR104643.
- ATP C10H12N5O13P3 [cytosol] + H2O [cytosol] + Phosphatidylglycerol (dioctadec-11-enoyl, n-C18:1) [cytosol] -> ADP C10H12N5O10P2 [cytosol] + H+ [cytosol] + Phosphatidylglycerol (dioctadec-11-enoyl, n-C18:1) [periplasm] + Phosphate [cytosol]. Phosphatidylglycerol transport via ABC system (n-C18:1, periplasm), encoded by msbA [ECIAI1_0955]. MetaNetX MNXR102524.
- ATP C10H12N5O13P3 [cytosol] + H2O [cytosol] + Sulfoacetate [periplasm] -> ADP C10H12N5O10P2 [cytosol] + H+ [cytosol] + Phosphate [cytosol] + Sulfoacetate [cytosol]. Sulfoacetate transport via ABC system (periplasm), encoded by ssuA [ECIAI1_0977] and ssuB [ECIAI1_0974] and ssuC [ECIAI1_0975]. MetaNetX MNXR104645.
- Phosphoenolpyruvate [cytosol] + Trehalose [periplasm] -> Pyruvate [cytosol] + Alpha,alpha'-Trehalose 6-phosphate [cytosol]. Trehalose transport via PEP:Pyr PTS (periplasm) (EC 2.7.1.69), encoded by crr [ECIAI1_2475] and ptsH [ECIAI1_2473] and ptsI [ECIAI1_2474] and treB [ECIAI1_4472]. MetaNetX MNXR104931.
- H+ [periplasm] + L-Tryptophan [periplasm] <-> H+ [cytosol] + L-Tryptophan [cytosol]. L-tryptophan reversible transport via proton symport (periplasm), encoded by mtr [ECIAI1_3311] or tnaB [ECIAI1_3888] or yddG [ECIAI1_1476] or aroP [ECIAI1_0109]. Rhea 28882, 28881; MetaNetX MNXR104950.
- 3 H+ [periplasm] + D-tartrate [periplasm] -> 3 H+ [cytosol] + D-tartrate [cytosol]. D-tartrate transport via proton symport (3 H) (periplasm), encoded by dcuB [ECIAI1_4353]. MetaNetX MNXR104725.
- ATP C10H12N5O13P3 [cytosol] + H2O [cytosol] + Phosphatidylglycerophosphate (didodecanoyl, n-C12:0) [cytosol] -> ADP C10H12N5O10P2 [cytosol] + H+ [cytosol] + Phosphatidylglycerophosphate (didodecanoyl, n-C12:0) [periplasm] + Phosphate [cytosol]. Phosphatidylglycerophosphate transport via ABC system (n-C12:0, periplasm), encoded by msbA [ECIAI1_0955]. MetaNetX MNXR102550.
- ATP C10H12N5O13P3 [cytosol] + H2O [cytosol] + Taurine C2H7NO3S [periplasm] -> ADP C10H12N5O10P2 [cytosol] + H+ [cytosol] + Phosphate [cytosol] + Taurine C2H7NO3S [cytosol]. Taurine transport via ABC system (periplasm) (EC 3.6.3.36), encoded by tauA [ECIAI1_0364] and tauB [ECIAI1_0365] and tauC [ECIAI1_0366]. Rhea 14614, 14615; MetaNetX MNXR104732.
- Protein disulfide isomerase II (oxidized) [periplasm] + Fused thiol:disulfide interchange protein (reduced) [cytosol] -> Protein disulfide isomerase II (reduced) [periplasm] + Fused thiol:disulfide interchange protein (oxidized) [cytosol]. Thiol:disulfide reductase (DsbC), encoded by dsbC [ECIAI1_3012] and dipZ [ECIAI1_4369]. MetaNetX MNXR104764.
- H+ [periplasm] + L-Tyrosine [periplasm] <-> H+ [cytosol] + L-Tyrosine [cytosol]. L-tyrosine reversible transport via proton symport (periplasm), encoded by yddG [ECIAI1_1476] or tyrP [ECIAI1_1992] or aroP [ECIAI1_0109] or pheP [ECIAI1_0557]. Rhea 28876, 28875; MetaNetX MNXR105003.
- Fused thiol:disulfide interchange protein (reduced) [cytosol] + Periplasmic disulfide isomerase/thiol-disulphide oxidase (oxidized) [periplasm] -> Fused thiol:disulfide interchange protein (oxidized) [cytosol] + Periplasmic disulfide isomerase/thiol-disulphide oxidase (reduced) [periplasm]. Thiol:disulfide reductase (DsbG), encoded by dipZ [ECIAI1_4369] and dsbG [ECIAI1_0589]. MetaNetX MNXR104765.
- H+ [periplasm] + Thymidine C10H14N2O5 [periplasm] -> H+ [cytosol] + Thymidine C10H14N2O5 [cytosol]. Thymidine transport in via proton symport (periplasm), encoded by nupC [ECIAI1_2458] or nupG [ECIAI1_3097]. Rhea 29957, 29958; MetaNetX MNXR104818.
- ATP C10H12N5O13P3 [cytosol] + H2O [cytosol] + Phosphatidylglycerophosphate (ditetradecanoyl, n-C14:0) [cytosol] -> ADP C10H12N5O10P2 [cytosol] + H+ [cytosol] + Phosphatidylglycerophosphate (ditetradecanoyl, n-C14:0) [periplasm] + Phosphate [cytosol]. Phosphatidylglycerophosphate transport via ABC system (n-C14:0, periplasm), encoded by msbA [ECIAI1_0955]. MetaNetX MNXR102551.
- ATP C10H12N5O13P3 [cytosol] + H2O [cytosol] + Thiamin [periplasm] -> ADP C10H12N5O10P2 [cytosol] + H+ [cytosol] + Phosphate [cytosol] + Thiamin [cytosol]. Thiamine transport via ABC system (periplasm), encoded by tbpA [ECIAI1_0068] and thiP [ECIAI1_0067] and thiQ [ECIAI1_0066]. MetaNetX MNXR138862.
- ATP C10H12N5O13P3 [cytosol] + H2O [cytosol] + Phosphatidylglycerophosphate (ditetradec-7-enoyl, n-C14:1) [cytosol] -> ADP C10H12N5O10P2 [cytosol] + H+ [cytosol] + Phosphatidylglycerophosphate (ditetradec-7-enoyl, n-C14:1) [periplasm] + Phosphate [cytosol]. Phosphatidylglycerophosphate transport via ABC system (n-C14:1, periplasm), encoded by msbA [ECIAI1_0955]. MetaNetX MNXR102552.
- ATP C10H12N5O13P3 [cytosol] + H2O [cytosol] + Phosphatidylglycerophosphate (dihexadecanoyl, n-C16:0) [cytosol] -> ADP C10H12N5O10P2 [cytosol] + H+ [cytosol] + Phosphatidylglycerophosphate (dihexadecanoyl, n-C16:0) [periplasm] + Phosphate [cytosol]. Phosphatidylglycerophosphate transport via ABC system (n-C16:0, periplasm), encoded by msbA [ECIAI1_0955]. MetaNetX MNXR102553.
- ATP C10H12N5O13P3 [cytosol] + H2O [cytosol] + Phosphatidylglycerophosphate (dihexadec-9-enoyl, n-C16:1) [cytosol] -> ADP C10H12N5O10P2 [cytosol] + H+ [cytosol] + Phosphatidylglycerophosphate (dihexadec-9-enoyl, n-C16:1) [periplasm] + Phosphate [cytosol]. Phosphatidylglycerophosphate transport via ABC system (n-C16:1, periplasm), encoded by msbA [ECIAI1_0955]. MetaNetX MNXR102554.
- H+ [periplasm] + Uracil [periplasm] -> H+ [cytosol] + Uracil [cytosol]. Uracil transport in via proton symport (periplasm), encoded by uraA [ECIAI1_2549]. Rhea 29242, 29239; MetaNetX MNXR105148.
- H+ [periplasm] + Uracil [periplasm] <-> H+ [cytosol] + Uracil [cytosol]. Uracil transport in via proton symport (periplasm), encoded by rutG [ECIAI1_1051]. Rhea 29242, 29239; MetaNetX MNXR105148.
- Urea CH4N2O [periplasm] <-> Urea CH4N2O [cytosol]. Urea transport via facilitate diffusion (periplasm), encoded by glpF [ECIAI1_4132]. Rhea 32802, 32799; MetaNetX MNXR105156.
- ATP C10H12N5O13P3 [cytosol] + H2O [cytosol] + Phosphatidylglycerophosphate (dioctadecanoyl, n-C18:0) [cytosol] -> ADP C10H12N5O10P2 [cytosol] + H+ [cytosol] + Phosphatidylglycerophosphate (dioctadecanoyl, n-C18:0) [periplasm] + Phosphate [cytosol]. Phosphatidylglycerophosphate transport via ABC system (n-C18:0, periplasm), encoded by msbA [ECIAI1_0955]. MetaNetX MNXR102555.
- H+ [periplasm] + Uridine [periplasm] -> H+ [cytosol] + Uridine [cytosol]. Uridine transport in via proton symport (periplasm), encoded by nupC [ECIAI1_2458] or nupG [ECIAI1_3097]. Rhea 29953, 29954; MetaNetX MNXR105166.
- H+ [periplasm] + Uridine [periplasm] <-> H+ [cytosol] + Uridine [cytosol]. Uridine transport in via proton symport (periplasm), no gene assigned. Rhea 29953, 29954; MetaNetX MNXR105166.
- Aminoimidazole-riboside [periplasm] <-> Aminoimidazole-riboside [cytosol]. Aminoimidazole riboside facilitated transport periplasm, no gene assigned. MetaNetX MNXR95648.
- ATP C10H12N5O13P3 [cytosol] + H2O [cytosol] + Phosphatidylglycerophosphate (dioctadec-11-enoyl, n-C18:1) [cytosol] -> ADP C10H12N5O10P2 [cytosol] + H+ [cytosol] + Phosphatidylglycerophosphate (dioctadec-11-enoyl, n-C18:1) [periplasm] + Phosphate [cytosol]. Phosphatidylglycerophosphate transport via ABC system (n-C18:1, periplasm), encoded by msbA [ECIAI1_0955]. MetaNetX MNXR102558.
- ATP C10H12N5O13P3 [cytosol] + H2O [cytosol] + L-Valine [periplasm] -> ADP C10H12N5O10P2 [cytosol] + H+ [cytosol] + Phosphate [cytosol] + L-Valine [cytosol]. L-valine transport via ABC system (periplasm), encoded by livF [ECIAI1_3598] and livG [ECIAI1_3599] and livH [ECIAI1_3601] and livJ [ECIAI1_3606] and livM [ECIAI1_3600]. Rhea 29805, 29803; MetaNetX MNXR105187.
- H+ [periplasm] + L-Valine [periplasm] <-> H+ [cytosol] + L-Valine [cytosol]. L-valine reversible transport via proton symport (periplasm), encoded by brnQ [ECIAI1_0401] or (ygaH [ECIAI1_2778] and ygaZ [ECIAI1_2777]). MetaNetX MNXR105188.
- ATP C10H12N5O13P3 [cytosol] + L Cystine C6H12N2O4S2 [periplasm] + H2O [cytosol] -> ADP C10H12N5O10P2 [cytosol] + L Cystine C6H12N2O4S2 [cytosol] + H+ [cytosol] + Phosphate [cytosol]. L cystine uptake via ABC system periplasm (EC 3.6.3.21), no gene assigned. MetaNetX MNXR97003.
- H+ [periplasm] + Xanthine [periplasm] -> H+ [cytosol] + Xanthine [cytosol]. Xanthine transport in via proton symport (periplasm), encoded by yicE [ECIAI1_3828] or ygfO [ECIAI1_3002]. Rhea 29663, 29665; MetaNetX MNXR105227.
- Xanthine [periplasm] <-> Xanthine [cytosol]. Xanthine reversible transport (periplasm), no gene assigned. MetaNetX MNXR105226.
- H+ [periplasm] + Xanthosine [periplasm] <-> H+ [cytosol] + Xanthosine [cytosol]. Xanthosine transport via proton symport (periplasm), no gene assigned. Rhea 28940, 28942; MetaNetX MNXR105246.
- H+ [periplasm] + L-Xylulose [periplasm] -> H+ [cytosol] + L-Xylulose [cytosol]. L-xylulose transport in via proton symport (periplasm), encoded by yiaM [ECIAI1_3744] and yiaN [ECIAI1_3745] and yiaO [ECIAI1_3746]. MetaNetX MNXR138930.
- ATP C10H12N5O13P3 [cytosol] + H2O [cytosol] + D-Xylose [periplasm] -> ADP C10H12N5O10P2 [cytosol] + H+ [cytosol] + Phosphate [cytosol] + D-Xylose [cytosol]. D-xylose transport via ABC system (periplasm), encoded by xylF [ECIAI1_3731] and xylG [ECIAI1_3732] and xylH [ECIAI1_3733]. Rhea 29902, 29900; MetaNetX MNXR105268.
- 4-Hydroxy-L-threonine [periplasm] + H+ [periplasm] <-> 4-Hydroxy-L-threonine [cytosol] + H+ [cytosol]. 4-hydroxy-L-threonine transport, encoded by tdcC [ECIAI1_3265]. MetaNetX MNXR95026.
- L-tartrate [periplasm] <-> L-tartrate [cytosol]. Tartrate facilitated transport periplasm, no gene assigned. MetaNetX MNXR104724.
- Succinate [cytosol] + L-tartrate [periplasm] <-> Succinate [periplasm] + L-tartrate [cytosol]. Tartrate/succinate antiporter (periplasm), encoded by ygjE [ECIAI1_3211]. Rhea 29259, 29260; MetaNetX MNXR104723.
- 2 H+ [periplasm] + Succinate [periplasm] -> 2 H+ [cytosol] + Succinate [cytosol]. Succinate transport via proton symport (2 H) (periplasm), encoded by dctA [ECIAI1_3679]. Rhea 29305, 29306; MetaNetX MNXR104620.
- Citrate [periplasm] + Succinate [cytosol] -> Citrate [cytosol] + Succinate [periplasm]. Citrate transport via succinate antiport (periplasm), encoded by citT [ECIAI1_0596]. Rhea 28837, 28836; MetaNetX MNXR96752.
- Citrate [cytosol] + H+ [periplasm] -> Citrate [periplasm] + H+ [cytosol]. Citrate transport out via proton antiport (periplasm), no gene assigned. MetaNetX MNXR96747.
- 3 H+ [periplasm] + Succinate [periplasm] -> 3 H+ [cytosol] + Succinate [cytosol]. Succintate transport via proton symport (3 H) (periplasm), encoded by dcuB [ECIAI1_4353] or dcuA [ECIAI1_4371]. MetaNetX MNXR104621.
- L-Aspartate [periplasm] + Succinate [cytosol] -> L-Aspartate [cytosol] + Succinate [periplasm]. Succinate:aspartate antiporter (periplasm), encoded by dcuA [ECIAI1_4371] or dcuB [ECIAI1_4353] or dcuC [ECIAI1_0605]. Rhea 29343, 29345; MetaNetX MNXR104611. Closed in the default model.
- H+ [periplasm] + Succinate [cytosol] -> H+ [cytosol] + Succinate [periplasm]. Succinate transport out via proton antiport (periplasm), no gene assigned. MetaNetX MNXR104623.
- Fumarate [periplasm] + Succinate [cytosol] -> Fumarate [cytosol] + Succinate [periplasm]. Succinate:fumarate antiporter (periplasm), encoded by dcuB [ECIAI1_4353] or dcuC [ECIAI1_0605] or dcuA [ECIAI1_4371]. Rhea 29326, 29324; MetaNetX MNXR104633. Closed in the default model.
- L-Malate [periplasm] + Succinate [cytosol] -> L-Malate [cytosol] + Succinate [periplasm]. Succinate:malate antiporter (periplasm), encoded by dcuA [ECIAI1_4371] or dcuB [ECIAI1_4353] or dcuC [ECIAI1_0605]. Rhea 29329, 29327; MetaNetX MNXR97456. Closed in the default model.
- H+ [periplasm] + L-Malate [cytosol] -> H+ [cytosol] + L-Malate [periplasm]. L-malate transport out via proton antiport (periplasm), no gene assigned. MetaNetX MNXR101373.
- 2 H+ [periplasm] + L-Malate [periplasm] -> 2 H+ [cytosol] + L-Malate [cytosol]. Malate transport via proton symport (2 H) (periplasm), encoded by dctA [ECIAI1_3679]. Rhea 29341, 29340; MetaNetX MNXR101370.
- 3 H+ [periplasm] + L-Malate [periplasm] -> 3 H+ [cytosol] + L-Malate [cytosol]. Malate transport via proton symport (3 H) (periplasm), encoded by dcuB [ECIAI1_4353] or dcuA [ECIAI1_4371]. MetaNetX MNXR101371.
- Succinate [cytosol] + D-tartrate [periplasm] -> Succinate [periplasm] + D-tartrate [cytosol]. Succinate:D-tartrate antiporter (periplasm), encoded by dcuB [ECIAI1_4353]. Rhea 34763, 34764; MetaNetX MNXR104642. Closed in the default model.
- 1-deoxy-D-xylulose [periplasm] + H+ [periplasm] -> 1-deoxy-D-xylulose [cytosol] + H+ [cytosol]. 1-deoxy-d-xyluose transport, no gene assigned. MetaNetX MNXR97834.
- 2 H+ [periplasm] + Oxaloacetate [periplasm] -> 2 H+ [cytosol] + Oxaloacetate [cytosol]. Oxaloacetate transport via proton symport 2 H  periplasm, encoded by dctA [ECIAI1_3679]. MetaNetX MNXR102101.
- Cellobiose [periplasm] + Phosphoenolpyruvate [cytosol] -> Cellobiose 6 phosphate C12H21O14P [cytosol] + Pyruvate [cytosol]. Cellobiose transport via PEPPyr  periplasm, encoded by ECIAI1_1548 and ECIAI1_1549 and ECIAI1_1550. MetaNetX MNXR96759.
- L-Galactonate [periplasm] + H+ [periplasm] -> L-Galactonate [cytosol] + H+ [cytosol]. L-galactonate transport via proton symport (periplasm), encoded by yjiZ [ECIAI1_4578]. Rhea 28823, 28824; MetaNetX MNXR99958.
- Phosphoenolpyruvate [cytosol] + Salicin C13H18O7 [periplasm] -> Pyruvate [cytosol] + Salicin 6-phosphate [cytosol]. Salicin transport via PEPPyr  periplasm, encoded by ECIAI1_1548 and ECIAI1_1549 and ECIAI1_1550. MetaNetX MNXR104266.
- N-Acetyl-D-galactosamine [periplasm] + Phosphoenolpyruvate [cytosol] -> N Acetyl D galactosamine 6 phosphate C8H16NO9P [cytosol] + Pyruvate [cytosol]. N-Acetyl-D-galactosamine transport via PEP:Pyr PTS  (periplasm), encoded by agaV [ECIAI1_3281] and ECIAI1_3282 and ECIAI1_3283 and ECIAI1_3284 and agaA [ECIAI1_3285]. MetaNetX MNXR95243.
- 4-Hydroxyphenylacetate [periplasm] + H+ [periplasm] -> 4-Hydroxyphenylacetate [cytosol] + H+ [cytosol]. 4 hydroxyphenylacetate transport in via proton symport periplasm, encoded by ECIAI1_4569. MetaNetX MNXR95020.
- Cyanate [periplasm] + H+ [periplasm] -> Cyanate [cytosol] + H+ [cytosol]. Cyanate transport via proton symport (periplasm), encoded by cynX [ECIAI1_0343]. Rhea 29233, 29232; MetaNetX MNXR96962.
- H+ [periplasm] + S-Methyl-L-methionine [periplasm] -> H+ [cytosol] + S-Methyl-L-methionine [cytosol]. S-methylmethionine permease (periplasm), no gene assigned. MetaNetX MNXR101658.
- 2(alpha-D-Mannosyl)-D-glycerate [periplasm] + Phosphoenolpyruvate [cytosol] -> 2(alpha-D-Mannosyl-6-phosphate)-D-glycerate [cytosol] + Pyruvate [cytosol]. 2-O-alpha-mannosyl-D-glycerate transport via PEP:Pyr PTS (periplasm), encoded by mngA [ECIAI1_0704] and ptsH [ECIAI1_2473] and ptsI [ECIAI1_2474]. MetaNetX MNXR101394.
- 3-hydroxycinnamic acid [periplasm] + H+ [periplasm] <-> 3-hydroxycinnamic acid [cytosol] + H+ [cytosol]. 3-hydroxycinnamic acid transport via proton symport, reversible (periplasm), encoded by mhpT [ECIAI1_0354]. MetaNetX MNXR100570.
- H+ [periplasm] + Psicoselysine [periplasm] -> H+ [cytosol] + Psicoselysine [cytosol]. Psicoselysine transport via proton symport (periplasm), encoded by frlA [ECIAI1_3509]. MetaNetX MNXR103227.
- 3-(3-hydroxy-phenyl)propionate [periplasm] + H+ [periplasm] <-> 3-(3-hydroxy-phenyl)propionate [cytosol] + H+ [cytosol]. 3-(3-hydroxyphenyl)propionate transport via proton symport, reversible (periplasm), encoded by mhpT [ECIAI1_0354]. Rhea 28910, 28907; MetaNetX MNXR100696.
- Arsenite [cytosol] + ATP C10H12N5O13P3 [cytosol] + H2O [cytosol] -> ADP C10H12N5O10P2 [cytosol] + Arsenite [periplasm] + H+ [cytosol] + Phosphate [cytosol]. Arsenite efflux via ATP hydrolysis (periplasm) (EC 3.6.3.16), encoded by arsB [ECIAI1_3649]. Rhea 11351, 11348; MetaNetX MNXR96072.
- ATP C10H12N5O13P3 [cytosol] + H2O [cytosol] + Protoheme C34H30FeN4O4 [cytosol] -> ADP C10H12N5O10P2 [cytosol] + H+ [cytosol] + Protoheme C34H30FeN4O4 [periplasm] + Phosphate [cytosol]. Protoheme transport via ABC system (periplasm) (EC 3.6.3.41), encoded by ccmA [ECIAI1_2283] and ccmB [ECIAI1_2282] and ccmC [ECIAI1_2281] and ccmD [ECIAI1_2280] and ccmE [ECIAI1_2279]. Rhea 19261, 19262; MetaNetX MNXR102624.
- D-Fructuronate [periplasm] + H+ [periplasm] <-> D-Fructuronate [cytosol] + H+ [cytosol]. D-fructuronate transport via proton symport, reversible (periplasm), encoded by gntP [ECIAI1_4537]. Rhea 28871, 28873; MetaNetX MNXR99658.
- Fructoselysine [periplasm] + H+ [periplasm] -> Fructoselysine [cytosol] + H+ [cytosol]. Fructoselysine transport via proton symport (periplasm), encoded by frlA [ECIAI1_3509]. MetaNetX MNXR99656.
- H+ [periplasm] + L-Phenylalanine [periplasm] <-> H+ [cytosol] + L-Phenylalanine [cytosol]. L-phenylalanine reversible transport via proton symport (periplasm), encoded by yddG [ECIAI1_1476] or aroP [ECIAI1_0109] or pheP [ECIAI1_0557]. Rhea 28926, 28923; MetaNetX MNXR102635.
- H+ [periplasm] + D-Xylose [periplasm] -> H+ [cytosol] + D-Xylose [cytosol]. D-xylose transport in via proton symport (periplasm), encoded by xylE [ECIAI1_4259]. Rhea 28959, 28960; MetaNetX MNXR105271.
- (R)-3-Hydroxybutanoate [periplasm] + H+ [periplasm] -> (R)-3-Hydroxybutanoate [cytosol] + H+ [cytosol]. Transport of (r)-3-hydroxybutanoate [extraorganism-cytosol](passive), encoded by ECIAI1_1487. MetaNetX MNXR96249.
- L-Arabinose [periplasm] + ATP C10H12N5O13P3 [cytosol] + H2O [cytosol] -> ADP C10H12N5O10P2 [cytosol] + L-Arabinose [cytosol] + H+ [cytosol] + Phosphate [cytosol]. L-arabinose transport via ABC system (periplasm) (EC 3.6.3.17), encoded by araF [ECIAI1_1985] and araG [ECIAI1_1984] and araH [ECIAI1_1983]. MetaNetX MNXR95935.
- L-Arabinose [periplasm] + H+ [periplasm] <-> L-Arabinose [cytosol] + H+ [cytosol]. L-arabinose transport via proton symport (periplasm), encoded by araE [ECIAI1_2951]. MetaNetX MNXR95936.
- L-Arabinose [cytosol] + H+ [periplasm] -> L-Arabinose [periplasm] + H+ [cytosol]. L-arabinose transport via proton antiport (periplasm), encoded by ydeA [ECIAI1_1541]. MetaNetX MNXR95937.
- 1,5-Diaminopentane [cytosol] + H+ [periplasm] + L-Lysine [periplasm] -> 1,5-Diaminopentane [periplasm] + H+ [cytosol] + L-Lysine [cytosol]. Lysine/Cadaverine antiporter (periplasm), encoded by cadB [ECIAI1_4365]. MetaNetX MNXR96445.
- H+ [periplasm] + L-Lysine [cytosol] -> H+ [cytosol] + L-Lysine [periplasm]. L-lysine transport out via proton antiport (cytoplasm to periplasm), encoded by argO [ECIAI1_3043]. MetaNetX MNXR101267.
- H+ [periplasm] + L-Lysine [periplasm] -> H+ [cytosol] + L-Lysine [cytosol]. L-lysine transport in via proton symport (periplasm), encoded by lysP [ECIAI1_2236]. Rhea 28913, 28914; MetaNetX MNXR101266.
- ATP C10H12N5O13P3 [cytosol] + D-Carnitine [periplasm] + H2O [cytosol] -> ADP C10H12N5O10P2 [cytosol] + D-Carnitine [cytosol] + H+ [cytosol] + Phosphate [cytosol]. D-carnitine transport via ABC system (periplasm), encoded by proV [ECIAI1_2773] and proW [ECIAI1_2774] and proX [ECIAI1_2775]. MetaNetX MNXR96902.
- D-Carnitine [periplasm] + H+ [periplasm] <-> D-Carnitine [cytosol] + H+ [cytosol]. D-carnitine outward transport (H+ antiport), encoded by proP [ECIAI1_4340]. MetaNetX MNXR96903.
- D-Carnitine [cytosol] + L-Carnitine [periplasm] -> D-Carnitine [periplasm] + L-Carnitine [cytosol]. L-carnitine/D-carnitine antiporter (periplasm), encoded by caiT [ECIAI1_0042]. MetaNetX MNXR96909.
- ATP C10H12N5O13P3 [cytosol] + L-Cysteine [cytosol] + H2O [cytosol] -> ADP C10H12N5O10P2 [cytosol] + L-Cysteine [periplasm] + H+ [cytosol] + Phosphate [cytosol]. L-cysteine export via ABC system (cytoplasm to periplasm) (EC 3.6.3.21), encoded by cydC [ECIAI1_0926] and cydD [ECIAI1_0927]. Rhea 32796, 32797; MetaNetX MNXR97026.
- ATP C10H12N5O13P3 [cytosol] + L-Cysteine [periplasm] + H2O [cytosol] -> ADP C10H12N5O10P2 [cytosol] + L-Cysteine [cytosol] + H+ [cytosol] + Phosphate [cytosol]. L-cysteine uptake via ABC system (periplasm) (EC 3.6.3.21), no gene assigned. Rhea 32798, 32796; MetaNetX MNXR97025.
- L-Cysteine [cytosol] -> L-Cysteine [periplasm]. L-cysteine export via facilitated transport, encoded by yfiK [ECIAI1_2695] or eamA [ECIAI1_1552]. Rhea 29655, 29656; MetaNetX MNXR97029.
- Formate [periplasm] + H+ [periplasm] -> Formate [cytosol] + H+ [cytosol]. Formate transport via proton symport (uptake only, periplasm), encoded by focA [ECIAI1_0944]. MetaNetX MNXR99621.
- Formate [cytosol] -> Formate [periplasm]. Formate transport via diffusion (cytoplasm to periplasm), encoded by focA [ECIAI1_0944]. Rhea 29681, 29680; MetaNetX MNXR99620.
- ATP C10H12N5O13P3 [cytosol] + Reduced glutathione [cytosol] + H2O [cytosol] -> ADP C10H12N5O10P2 [cytosol] + Reduced glutathione [periplasm] + H+ [cytosol] + Phosphate [cytosol]. Glutathione export via ABC system (cytoplasm to periplasm), encoded by cydC [ECIAI1_0926] and cydD [ECIAI1_0927]. Rhea 29788, 29791; MetaNetX MNXR100447.
- ATP C10H12N5O13P3 [cytosol] + Reduced glutathione [periplasm] + H2O [cytosol] -> ADP C10H12N5O10P2 [cytosol] + Reduced glutathione [cytosol] + H+ [cytosol] + Phosphate [cytosol]. Reduced glutathione via ABC system (periplasm), encoded by yliA [ECIAI1_0868] and yliB [ECIAI1_0869] and yliC [ECIAI1_0870] and yliD [ECIAI1_0871]. Rhea 29788, 29787; MetaNetX MNXR100448.
- H+ [periplasm] + Lactose C12H22O11 [cytosol] -> H+ [cytosol] + Lactose C12H22O11 [periplasm]. Lactose transport via proton aniport (periplasm), encoded by setB [ECIAI1_2251] or setA [ECIAI1_0071] or ydeA [ECIAI1_1541]. Rhea 28864, 28866; MetaNetX MNXR101026.
- H+ [periplasm] + Lactose C12H22O11 [periplasm] <-> H+ [cytosol] + Lactose C12H22O11 [cytosol]. Lactose transport via proton symport (periplasm), encoded by lacY [ECIAI1_0344]. Rhea 28869, 28868; MetaNetX MNXR101025.
- H+ [periplasm] + Indole [periplasm] <-> H+ [cytosol] + Indole [cytosol]. Indole transport via proton symport, reversible (periplasm), encoded by mtr [ECIAI1_3311]. Rhea 29228, 29227; MetaNetX MNXR100835.
- H+ [cytosol] + Indole [cytosol] -> H+ [periplasm] + Indole [periplasm]. Indole transport via proton symport, irreversible (periplasm), encoded by acrA [ECIAI1_0466]. Rhea 29228, 29227; MetaNetX MNXR100835.
- H+ [periplasm] + Melibiose C12H22O11 [cytosol] -> H+ [cytosol] + Melibiose C12H22O11 [periplasm]. Melibiose transport in via antiport (periplasm), encoded by ydeA [ECIAI1_1541]. MetaNetX MNXR138588.
- H+ [periplasm] + Melibiose C12H22O11 [periplasm] -> H+ [cytosol] + Melibiose C12H22O11 [cytosol]. Melibiose transport in via symport (periplasm), encoded by melB [ECIAI1_4350]. MetaNetX MNXR138587.
- H+ [periplasm] + L-Threonine [periplasm] <-> H+ [cytosol] + L-Threonine [cytosol]. L-threonine reversible transport via proton symport (periplasm), encoded by tdcC [ECIAI1_3265]. Rhea 28886, 28885; MetaNetX MNXR104850.
- H+ [periplasm] + L-Threonine [cytosol] -> H+ [cytosol] + L-Threonine [periplasm]. L-threonine efflux transport via proton antiport (periplasm), encoded by rhtA [ECIAI1_0851] or rhtC [ECIAI1_4017]. Rhea 28997, 28998; MetaNetX MNXR104851.
- Sodium [periplasm] + L-Threonine [periplasm] -> Sodium [cytosol] + L-Threonine [cytosol]. L-threonine  via sodium symport (periplasm), encoded by sstT [ECIAI1_3235]. MetaNetX MNXR104842.
- ATP C10H12N5O13P3 [cytosol] + H2O [cytosol] + L-Threonine [periplasm] -> ADP C10H12N5O10P2 [cytosol] + H+ [cytosol] + Phosphate [cytosol] + L-Threonine [cytosol]. L-threonine transport via ABC system (periplasm), encoded by livF [ECIAI1_3598] and livG [ECIAI1_3599] and livH [ECIAI1_3601] and livJ [ECIAI1_3606] and livM [ECIAI1_3600]. MetaNetX MNXR104849.
- ATP C10H12N5O13P3 [cytosol] + H2O [cytosol] + Spermidine [periplasm] -> ADP C10H12N5O10P2 [cytosol] + H+ [cytosol] + Phosphate [cytosol] + Spermidine [cytosol]. Spermidine transport via ABC system (periplasm) (EC 3.6.3.31), encoded by (potA [ECIAI1_1163] and potB [ECIAI1_1162] and potC [ECIAI1_1161] and potD [ECIAI1_1160]) or (ydcS [ECIAI1_1436] and ydcT [ECIAI1_1437] and ydcU [ECIAI1_1438] and ydcV [ECIAI1_1439]). Rhea 30000, 29999; MetaNetX MNXR104494.
- H+ [periplasm] + Spermidine [cytosol] -> H+ [cytosol] + Spermidine [periplasm]. Spermidine transport out via proton antiport (periplasm), encoded by mdtI [ECIAI1_1649] and mdtJ [ECIAI1_1650]. Rhea 28737, 28738; MetaNetX MNXR104497.
- D Arabinose C5H10O5 [cytosol] + H+ [periplasm] -> D Arabinose C5H10O5 [periplasm] + H+ [cytosol]. D-arabinose transport via proton antiport (periplasm), encoded by ydeA [ECIAI1_1541]. MetaNetX MNXR97149.
- D Arabinose C5H10O5 [periplasm] + H+ [periplasm] <-> D Arabinose C5H10O5 [cytosol] + H+ [cytosol]. D-arabinose transport via proton symport (periplasm), encoded by araE [ECIAI1_2951]. MetaNetX MNXR97148.
- D Arabinose C5H10O5 [periplasm] + ATP C10H12N5O13P3 [cytosol] + H2O [cytosol] -> ADP C10H12N5O10P2 [cytosol] + D Arabinose C5H10O5 [cytosol] + H+ [cytosol] + Phosphate [cytosol]. D-arabinose transport via ABC system (periplasm), encoded by araF [ECIAI1_1985] and araG [ECIAI1_1984] and araH [ECIAI1_1983]. MetaNetX MNXR95934.